MNXR186651: reaction in the MetaNetX namespace

Reaction: a reduced two electron carrier + N-6-isopentyl adenosine-37 tRNA + O2 = cis-hydroxy-prenyl-tRNA + Acceptor + H2O
Not balanced or not checked.

The same reaction in each source database:
- ModelSEED rxn46037: O2 + Donor-H2 + N-6-isopentyl adenosine-37 tRNA = H2O + Acceptor + Cis-Prenyl-tRNAs
